CDC42 (Homo sapiens): relations recorded in PhosphoSitePlus

CDC42 has its phosphorylation controlled by SRC [PMID 14506284, 20736484].
CDC42 has its state changed by SRC [PMID 11817894, 14506284, 15788770, 20736484].